Reaction: UDP (MNXM1102128) + 4-Methylthiobutyl-desulfoglucosinolate (MNXM1372021) + H(+) (MNXM1) = UDP-alpha-D-glucose (MNXM1364019) + (Z)-omega-(methylsulfanyl)pentyl-thiohydroximate (MNXM8177)
Mass and charge balanced.
Compounds:
- UDP (MNXM1102128; chebi:58223), C9H11N2O12P2, charge -3, SMILES O=C1C=CN([C@@H]2O[C@H](COP(=O)([O-])OP(=O)([O-])[O-])[C@@H](O)[C@H]2O)C(=O)N1
- 4-Methylthiobutyl-desulfoglucosinolate (MNXM1372021; keggC:C17248), C12H23NO6S2, charge 0, SMILES CSCCCC/C(=N/O)S[C@@H]1O[C@H](CO)[C@@H](O)[C@H](O)[C@H]1O
- H(+) (MNXM1; mnx:PROTON), H, charge 1, SMILES [H+]
- UDP-alpha-D-glucose (MNXM1364019; chebi:58885), C15H22N2O17P2, charge -2, SMILES O=C1C=CN([C@@H]2O[C@H](COP(=O)([O-])OP(=O)([O-])O[C@H]3O[C@H](CO)[C@@H](O)[C@H](O)[C@H]3O)[C@@H](O)[C@H]2O)C(=O)N1
- (Z)-omega-(methylsulfanyl)pentyl-thiohydroximate (MNXM8177; metacycM:CPDQT-411), C6H13NOS2, charge 0, SMILES CSCCCC/C(S)=N/O

The same reaction in each source database:
- MetaCyc: UDP-alpha-D-glucose + (Z)-omega-(methylsulfanyl)pentyl-thiohydroximate => H+ + 4-(methylsulfanyl)butyl-desulfoglucosinolate + UDP
- ModelSEED: H+ + 5-methylthiopentylhydroximate + UDP-GLUCOSE = UDP + 4-Methylthiobutyl-desulfoglucosinolate
- ModelSEED: UDP-glucose + H+ + 5-methylthiopentylhydroximate = UDP + 4-Methylthiobutyl-desulfoglucosinolate

Names: RXNQT-4324.c; RXNQT-4324.c.metaexp.CPD-12575; N-hydroxythioamide S-beta-glucosyltransferase
EC numbers: 2.4.1.195 (N-hydroxythioamide S-beta-glucosyltransferase)
Source identifiers: MetaCyc RXNQT-4324, ModelSEED rxn27046, ModelSEED rxn37539
MetaNetX MNXR144161
